TRNA-queuosine biosynthesis in Rhodopseudomonas palustris (strain BisA53)

Class: tRNA modification

Member: S-adenosylmethionine:tRNA ribosyltransferase-isomerase, gene queA (RPE_2770), UniProt Q07MX7, EC 2.4.99.17
  7-aminomethyl-7-carbaguanosine(34) in tRNA + S-adenosyl-L-methionine = epoxyqueuosine(34) in tRNA + adenine + L-methionine + 2 H(+) [RHEA:32155]
  Location: Cytoplasm
  Function: Transfers and isomerizes the ribose moiety from AdoMet to the 7-aminomethyl group of 7-deazaguanine (preQ1-tRNA) to give epoxyqueuosine (oQ-tRNA).
  Evidence for the pathway: by sequence model
Member: NADPH-dependent 7-cyano-7-deazaguanine reductase, gene queF (RPE_2606), UniProt Q07NE0, EC 1.7.1.13
  7-aminomethyl-7-carbaguanine + 2 NADP(+) = 7-cyano-7-carbaguanine + 2 NADPH + 3 H(+) [RHEA:13409]
  Location: Cytoplasm
  Evidence for the pathway: by sequence model
